Ortholog: lysophosphatidic acid receptor 4
KEGG ortholog K04275
Symbol: LPAR4, GPR23

Pathways
- Rap1 signaling pathway (map04015)
- Phospholipase D signaling pathway (map04072)
- Neuroactive ligand-receptor interaction (map04080)
- PI3K-Akt signaling pathway (map04151)
- Regulation of actin cytoskeleton (map04810)
- Pathogenic Escherichia coli infection (map05130)
- Pathways in cancer (map05200)

Functional classification
- KEGG Orthology (KO) > Brite Hierarchies > Protein families: signaling and cellular processes > G protein-coupled receptors
- G protein-coupled receptors > Rhodopsin family > Lipid > Lysophosphatidic acid

Genes in model organisms
- Homo sapiens (human): LPAR4
- Mus musculus (house mouse): Lpar4
- Rattus norvegicus (rat): Lpar4
- Danio rerio (zebrafish): lpar4

Cross-references
- GO: 0070915
- TC: 9.A.14.13.9

References
- Noguchi K et al. Identification of p2y9/GPR23 as a novel G protein-coupled receptor for lysophosphatidic acid, structurally distant from the Edg family. J Biol Chem 278:25600-6 (2003) doi:10.1074/jbc.M302648200
